Transport systems of one family in the Transporter Classification Database (Porters (uniporters, symporters, antiporters)).

Acetate/succinate/H+ transporter (symporter), SatP or YaaH of 196 aas and 6 TMSs (Sá-Pessoa et al. 2013). It is specific for acetate (a monocarboxylate) and for succinate (a dicarboxylate), with affinity constants at pH 6.0 of 1.24 ± 0.13 mM for acetate and 1.18 ± 0.10 mM for succinate. In glucose grown-cells, the ΔyaaH mutant is compromised for the uptake of both labelled acetic and succinic acids. YaaH, together with ActP, previously described as an acetate transporter, affect the use of acetic acid as a sole carbon and energy source. Both genes have to be deleted simultaneously to abolish acetate transport. The uptake of acetate and succinate was restored when yaaH was expressed in trans in ΔyaaH ΔactP cells. YaaH amino acid residues Leu131 and Ala164 are important for the enhanced ability to transport lactate (Sá-Pessoa et al. 2013). The 3-d structure has been determined to 2.8 Å resolution showing that it is a hexamer with each protomer having a central pore surrounded by 6 TMSs (Sun et al. 2018) (see family description for more details). Wu et al. 2019 suggested that channel opeining involves repacking of key residues, such as Gln50 and Phe17, as well as the subsequent outward movement of all transmembrane helices. Their simulations suggested that acetate is always surrounded by several water molecules when passing through the anion channel, and a high energy barrier of 15 kcal/mol was observed (Wu et al. 2019). SatP from Citrobacter koseri (92% identical to the E. coli ortholog) in liposomes and native nanodiscs has been examined structurally using solid state NMR, revealing the common helical structures in their transmembrane domains (Dong et al. 2021). It is not certain that SatP is a carrier or a channel.
Example: SatP (YaaH) of E. coli (P0AC98) [Bacteria]
Substrates: succinate(2-), acetate, lactate
Protein: satP (P0AC98) - Succinate-acetate/proton symporter SatP - Escherichia coli (strain K12) - 6 TMS - Cell inner membrane / Multi-pass membrane protein
Structures: 5ZUG
PMIDs: 8400364, 1630901, 9278503, 16738553, 15919996

Gpr1/YarL1 glyoxylate pathway regulator. Plays a role in acetate sensitivity (Augstein et al. 2003; Gentsch et al. 2007). Probably an acetate transporter.
Example: Gpr1 of Yarrowia lipolytica (P41943) [Yeast]
Substrates: acetate
Protein: GPR1 (P41943) - Glyoxylate pathway regulator - Yarrowia lipolytica (strain CLIB 122 / E 150) (Yeast) (Candida lipolytica) - 6 TMS - Membrane / Multi-pass membrane protein
PMIDs: 8169196, 12634328, 15229592

The acetate permease, AcpA (Robellet et al., 2008). (induced by acetate, ethanol and ethyl acetate). This systems and its orthologs in fungi have been reviewed (Guo et al. 2018).
Example: AcpA of Emericella (Aspergillus) nidulans (Q5B2K4) [Filamentous fungi]
Substrates: acetate
Protein: acpA (Q5B2K4) - Acetate permease A - Aspergillus nidulans (strain FGSC A4 / ATCC 38163 / CBS 112.46 / NRRL 194 / M139) (Emericella nidulans) - 6 TMS - Host cell membrane / Multi-pass membrane protein
PMIDs: 16372000, 18302536

The acetate permease, Ady2 (Ato1) is required for normal sporulation; it is phosphorylated in mitochondria (Paiva et al., 2004). This family has three consecutive 6-helix transport domains and a unique C-terminal fusion with Sua5/YciO/YrdC, an enzyme involved in tRNA modification.
Example: Ady2 of Saccharomyces cerevisiae (P25613) [Yeast]
Substrates: acetate
Protein: ADY2 (P25613) - Accumulation of dyads protein 2 - Saccharomyces cerevisiae (strain ATCC 204508 / S288c) (Baker's yeast) - 6 TMS - Cell membrane / Multi-pass membrane protein
PMIDs: 1626432, 1574125, 16847258, 17761666, 11470404, 12429834, 14968426, 16286509, 17395151, 17233767

The ammonium exporter (ammonium outward transporter 2), Ato2 or Fun34 (Guaragnella and Butow, 2003Ricicová et al., 2007)
Example: Ato3 of Saccharomyces cerevisiae (Q12359) [Yeast]
Substrates: ammonium
Protein: ATO3 (Q12359) - Ammonia transport outward protein 3 - Saccharomyces cerevisiae (strain ATCC 204508 / S288c) (Baker's yeast) - 5 TMS - Cell membrane / Multi-pass membrane protein
PMIDs: 9169867, 12429834, 11875433, 12966084, 15743812, 16847258, 17395151, 17761666, 18407956

Meiotically up-regulated gene 86 protein, Mug86
Example: Mug86 of Schizosaccharomyces pombe [Yeast]
Protein: mug86 (O14201) - Meiotically up-regulated gene 86 protein - Schizosaccharomyces pombe (strain 972 / ATCC 24843) (Fission yeast) - 6 TMS - Endoplasmic reticulum membrane / Multi-pass membrane protein
PMIDs: 11859360, 16303567, 16823372

Ammonia transport outward protein 2, ATO2
Example: FungiATO2 of Saccharomyces cerevisiae
Substrates: ammonia
Protein: ATO2 (P32907) - Ammonia transport outward protein 2 - Saccharomyces cerevisiae (strain ATCC 204508 / S288c) (Baker's yeast) - 6 TMS - Cell membrane / Multi-pass membrane protein
PMIDs: 1400451, 7941739, 7900425, 9169873, 12429834, 16847258, 17395151, 17233767, 17761666

Uncharacterized protein of 182 aas and 6 TMSs.
Example: UP of Acholeplasma modicum
Protein: WP_026391967.1 - hypothetical protein - Acholeplasma modicum - 6 TMS

Uncharacterized protein of 200 aas and 6 TMSs.
Example: UP of Methanosarcina soligelidi
Protein: WP_048050534.1 - hypothetical protein - Methanosarcina soligelidi - 6 TMS

GPR1/FUN34/YaaH family of 298 aas and 6 TMSs.
Example: GPR1 protein of Angomonas deanei
Protein: EPY33605.1 - GPR1/FUN34/yaaH family - Angomonas deanei - 5 TMS

Accumulation of dyads protein 2, Ady2, or ATO acetate uptake porter of 277 aas and 6 TMSs in a 3 + 3 TMS arrangement.
Example: Ady2 of Kluyveromyces marxianus (Candida Kefyr), yeast
Substrates: acetate
Protein: W0T4M1 - Uncharacterized protein - Kluyveromyces marxianus (strain DMKU3-1042 / BCC 29191 / NBRC 104275) (Yeast) - 6 TMS - Membrane / Multi-pass membrane protein

Uncharacterized protein of 223 aas and 6 TMSs in a 3 + 3 TMS arrangement.
Example: UP of Thamnidium elegans
Protein: KAG2233815.1 - hypothetical protein INT48_005968 - Thamnidium elegans - 6 TMS

SatP/GPR1/FUN34/YaaH family transporter of 189 aas and 6 TMSs.
Example: GPR1 of Streptacidiphilus neutrinimicus
Protein: WP_084729956.1 - GPR1/FUN34/YaaH family transporter - Streptacidiphilus neutrinimicus - 6 TMS

Uncharacterized protein of 208 aas and 6 TMSs in a 3 + 3 TMS arrangement.
Example: UP of Syntrophomonadaceae bacterium (anaerobic digester metagenome)
Protein: NLT21186.1 - hypothetical protein GXY16_09345 - Syntrophomonadaceae bacterium - 6 TMS

Ethanol-induced protein AlcS (6 TMSs. May be distantly related to the second half (TMSs 7-12)) of APC family member, 3.A.3.3.4. This subfamily is absent from yeast and bacteria (Flipphi et al., 2006).
Example: AlcS of Emericella (Aspergillus) nidulans (Q460G9) [Filamentous fungi]
Substrates: alcaligin
Protein: alcS (Q460G9) - Protein alcS - Aspergillus nidulans (strain FGSC A4 / ATCC 38163 / CBS 112.46 / NRRL 194 / M139) (Emericella nidulans) - 6 TMS - Cell membrane / Multi-pass membrane protein
PMIDs: 16531087, 16372000, 19146970, 8736527

GPR1 protein of 259 aas and 6 TMSs.
Example: GPR1 protein of Lentinula edodes
Protein: GAW00410.1 - GPR1 protein - Lentinula edodes - 6 TMS

Uncharacterized protein of 309 aas with a 100 residue hydrophilic N-terminus, and a 6 TMS C-terminal region.
Example: UP of Mycosphaerella eumusae (Pseudocercospora eumusae)
Protein: KXS96282.1 - hypothetical protein AC578_3879 - Mycosphaerella eumusae - 6 TMS

Name of this entry: The Acetate Uptake Transporter (AceTr) Family (TC 2.A.96).